Text mining of the figure suggests these Homo sapiens genes: CD4, CCL22, CCL24, CCL1, CXCL13, CCL17, CCL18, FOXP3

Caption: Immunosuppressive TME in PC. In the immunosuppressive TME of PC, Tregs, TAMs with M2 polarization, and MDSCs play key roles. They alter signaling pathways within the TME by secreting various inflammatory factors, which in turn lead to the suppression of T cell function. CAF, cancer-associated fibroblasts; IMC, immature myeloid cell; MDSC, myeloid-derived suppressor cell; Treg, regulatory T cells. ROS, reactive oxygen species
Paper: The role of inflammatory factors in the tumor microenvironment of pancreatic cancer. Yuzhang Yuan, et al. Front Immunol. 2025;16(NA). PMC12423100, F1
Pathway figure: Immunosuppressive TME in PC
